Reaction class: C1b-C2b:C5a+*-*+C2c:C5a-C5a
KEGG reaction class RC02970 (atom-type changes at the reaction centre, the different atoms and the matched atoms)

## Substrate-product pairs
p-Coumaroyl-diketide-CoA / Bisdemethoxycurcumin
Curcumin / Feruloyl-diketide-CoA
p-Coumaroyl-diketide-CoA / Demethoxycurcumin

## Reactions
p-Coumaroyl-diketide-CoA + p-Coumaroyl-CoA + H2O <=> Bisdemethoxycurcumin + 2 CoA + CO2 (R08807)
Feruloyl-diketide-CoA + Feruloyl-CoA + H2O <=> Curcumin + 2 CoA + CO2 (R08810)
p-Coumaroyl-diketide-CoA + Feruloyl-CoA + H2O <=> Demethoxycurcumin + 2 CoA + CO2 (R08808)
